CGP 12177
Mus musculus, Comparative Toxicogenomics Database, MeSH C033394

CGP 12177 results in increased expression of mRNA:
- Vegfa (PMID 10788502)

Interactions in context:
- ADRB3 affects the susceptibility to CGP 12177 (PMID 11159692)
